Caption: The biological synthesis pathway of hyaluronic acid in Streptococcus zooepidemicus. Adapted from Ref () with changes.
Paper: Hyaluronic Acid-Based Nanomaterials as a New Approach to the Treatment and Prevention of Bacterial Infections. Reza Alipoor, et al. Front Bioeng Biotechnol. 2022;10:913912. PMC9213665, F2
Pathway figure: Hyaluronic Acid-Based Nanomaterials as a New Approach to the Treatment and Prevention of Bacterial Infections
